# TNC (tenascin C)

Organism: Homo sapiens
Source: PhosphoSitePlus regulatory sites

Modified sites with a known effect (2):
- K942 ubiquitylation: HAEVDVPkSQQATTK | domain fn3 | function: protein degradation | process: autophagy, induced | note: defective autophagy is key immunosuppressive factor in TNBC tumours | PMID 32732922
- K1882 ubiquitylation: KSSTITAkFTTDLDS | function: protein degradation | process: autophagy, induced | note: defective autophagy is key immunosuppressive factor in TNBC tumours | PMID 32732922

Protein type: Motility/polarity/chemotaxis; Secreted; Secreted, signal peptide
UniProt: P24821
